Organism: Salmonella arizonae (strain ATCC BAA-731 / CDC346-86 / RSK2980)

Sub-pathway: succinate from succinyl-CoA (ligase route)
Step 1 of 1: Succinate--CoA ligase [ADP-forming] subunit beta, gene sucC (SARI_02210), UniProt A9MJL9, EC 6.2.1.5
  succinyl-CoA + ADP + phosphate => succinate + ATP + CoA [RHEA:17661]
  succinyl-CoA + GDP + phosphate => GTP + succinate + CoA [RHEA:22120]
  Cofactors: Mg(2+)
  Evidence for the pathway: by sequence model

Pathway: tricarboxylic acid cycle (carbohydrate metabolism) in Salmonella arizonae (strain ATCC BAA-731 / CDC346-86 / RSK2980).
